Asb17 (ankyrin repeat and SOCS box-containing 17)
Mus musculus, UbiBrowser, known E3 ligase substrates

E3 family: SOCS_VHL_BC-box

Substrates (1):
- Mcl1 (myeloid cell leukemia sequence 1): E3 Ubiquitin Ligase ASB17 Promotes Apoptosis by Ubiquitylating and Degrading BCLW and MCL1; PMID 33803505
